SLX4 (SLX4 structure-specific endonuclease subunit homolog (S. cerevisiae))
Signalling relations curated in SPIKE. Organism: Homo sapiens.

Upstream: ATM activates (+) SLX4 by phosphorylation. Homolog of Mice gene  Btbd12 ID 52864 [Holloway 2011, PMID 21655083] [Matsuoka 2007, PMID 17525332]
Upstream: FANCD2 activates (+) SLX4 by physical interaction [Yamamoto 2011, PMID 21464321]
Interacts with: GID8 [PMID 19596235]; SLX1A [PMID 19596235]; ERCC1 (Y2H) [PMID 19596235]; FANCD2 (IP) [PMID 21464321]; TBPL1 (IP) [PMID 19596236]; MUS81-EME1 [PMID 19596235, 20658648]; TERF2IP (IP) [PMID 19596235]; PLK1 (Y2H) [PMID 19596235]; SLX1B [PMID 19596235]; ERCC4 (IP) [PMID 19596235, 20658648]